ddit3 (ZFIN:ZDB-GENE-070410-90)
GO-CAM causal activity model. Organism: Danio rerio.

Annotated activities:
- ddit3 acts causally upstream of or within response to hypoxia [direct assay: PMID 25814654]
- ddit3 acts causally upstream of or within intrinsic apoptotic signaling pathway in response to endoplasmic reticulum stress [mutant phenotype: PMID 21920315]
- ddit3 acts causally upstream of or within regulation of lipid biosynthetic process [genetic interaction: PMID 23416188]